Protein-protein interaction networks among differentially expressed proteins
Proteomic Analysis of Baboon Cerebral Artery Reveals Potential Pathways of Damage by Prenatal Alcohol Exposure. Shivantika Bisen, et al. Mol Cell Proteomics. 2019 Feb;18(2):294-307. PMC6356072, F4

Protein-protein interaction networks among differentially expressed proteins. Network analysis and chart were obtained using STRINGS10.5 software (string-db.org). Examples of large networks are highlighted as following: catalysis (light green), cytoskeleton and cellular processes (light pink), ubiquitin proteasome pathway and cell cycle (light blue), integrin signaling pathway (beige).

Possible Homo sapiens genes, matched automatically to the figure's text: ADAR, EARS2, DARS2, COXFA4L2, GMDS, SHISA7, SNAPIN, IARS2, SLC22A2, PEX3, MTIF3, GATM, LTBP4, CAMKK2, FARSB, AASS, RAB31, SBSPON, ABHD11, C1QTNF5, PPP1R18, NFU1, ABAT, NUCB1, NAA15, FN3KRP, TIMCC, ETHE1, ABCE1, CPT1A, PITRM1, SLC13A4, GGCX, ECH1, ABCB7, ACADM, ALDH6A1, ACADS, EIF3J, NMT1, OPA1, SUCLG2, NDUFB6, XXYLT1, NDUFS6, EIF3F, DLAT, EIF3E, SLC19A1, OAT, NDUFV1, NDUFV2, ACAA2, RPL17, AIF1L, NAAA, MFN2, NDUFB10, RPL26, ALAD, BTF3L4, QKI, CLYBL, ETFA, AK4, FBLN1, FH, ACO2, CISD1, NRGN, CMC4, ACAN, PTPRS, PFKM, FKBP2, VDAC3, APPL1, SLC6A13, CPNE3, MRPL47, CYCS, ATL1, SLC25A5, UBXN6, SLC25A4, CDIPT, PDPN, COL18A1, COL4A1, PDIA4, LGALS3, NSFL1C, MAOA, ALB, AQR, NEBL, NF1, SF3B3, GSN, FGB, A1BG, SPARCL1, NID1, SMU1, LAMB1, LAMA4, CSPG4, ACTN4, FGG, HSPA2, BAG5, FZD2, SNRPA1, HRAS, APOH, FGA, DBNL, GNAZ, CAPZB, MCFD2, RHOB, YLPM1, DPP4, ACTB, ACTR2, TPR, DNAJC5, HSPA4L, FYCO1, BANF1, SYNPO, SSBP1, TRIAP1, IRGQ, CCT8, UBAP2L, CST3, FAM162A, AGPAT5, ALG6, FTO, LMO7, ARPC5, DYNC1H1, TSLIG3B, LETM1, TES, SLC2A3, DYNLL1, SLC35A4, CHCHD6, HCFC1, CNOT12, UBE2M, ENAH, IFT74, AGL, TRAPPC4, RAPH1, EFEMP1, HEXIM1, KDM1A, GBP3, MIEN1, LIMA1, LANCL2, VPS53, NUCKS1, PTN
